EC 3.4.22.1: cathepsin B (BRENDA) (part 7 of 17)
Reaction: Hydrolysis of proteins with broad specificity for peptide bonds. Preferentially cleaves -Arg-Arg-/- bonds in small molecule substrates (thus differing from cathepsin L). In addition to being an endopeptidase, shows peptidyl-dipeptidase activity, liberating C-terminal dipeptides
KM in Homo sapiens: 0.0328 mM for Abz-FRF-epsilon-dinitrophenyl-L-lysyl-2,3-diaminopropionic acid-OH (pH 6.0, 37°C) [Cezari 2002]; 0.015 mM for benzoyl-L-4-aminocyclohexyl-Ala-L-Arg-4-methylcoumarin-7-amide (pH 6.0, 37°C) [Melo 2001]; 0.019 mM for benzoyl-L-4-aminomethyl-Phe-L-Arg-4-methylcoumarin-7-amide (pH 6.0, 37°C) [Melo 2001]; 0.023 mM for Z-L-Phe-L-Arg-4-methylcoumarin-7-amide (pH 6.0, 37°C) [Melo 2001]; 0.023 mM for benzoyl-L-4-guanidine-Phe-L-Arg-4-methylcoumarin-7-amide (pH 6.0, 37°C) [Melo 2001]; 0.027 mM for phenylacetyl-L-Phe-L-Arg-4-methylcoumarin-7-amide (pH 6.0, 37°C) [Melo 2001]; 0.03 mM for benzoyl-L-Phe-L-Arg-4-methylcoumarin-7-amide (pH 6.0, 37°C) [Melo 2001]; 0.032 mM for benzoyl-L-Arg-L-Arg-4-methylcoumarin-7-amide (pH 6.0, 37°C) [Melo 2001]; 0.032 mM for benzoyl-L-4-aminomethyl-N-isopropyl-Phe-L-Arg-4-methylcoumarin-7-amide (pH 6.0, 37°C) [Melo 2001]; 0.034 mM for benzoyl-L-His-L-Arg-4-methylcoumarin-7-amide (pH 6.0, 37°C) [Melo 2001]; 0.039 mM for benzoyl-L-3-pyridyl-Ala-L-Arg-4-methylcoumarin-7-amide (pH 6.0, 37°C) [Melo 2001]; 0.052 mM for benzoyl-L-4-piperidinyl-Ala-L-Arg-4-methylcoumarin-7-amide (pH 6.0, 37°C) [Melo 2001]; 0.056 mM for acetyl-L-Phe-L-Arg-4-methylcoumarin-7-amide (pH 6.0, 37°C) [Melo 2001]; 0.081 mM for phenylacetyl-L-Arg-L-Arg-4-methylcoumarin-7-amide (pH 6.0, 37°C) [Melo 2001]; 0.082 mM for Z-L-Arg-L-Arg-4-methylcoumarin-7-amide (pH 6.0, 37°C) [Melo 2001]; 0.4 mM for acetyl-L-Arg-L-Arg-4-methylcoumarin-7-amide (pH 6.0, 37°C) [Melo 2001]; 0.3 mM for Boc-L-Leu-L-Lys-L-Arg-4-methylcoumaryl-7-amide (22°C, value is quite stable in the range of pH 4.0 to pH 7.8) [Cathers 2002]; 0.0125 mM for o-aminobenzoyl-L-Phe-L-Arg-L-Lys-epsilon-N-2,4-dinitrophenylamide (pH 6.0, 25°C, wild-type enzyme) [Almeida 2001]; 0.013 mM for o-aminobenzoyl-L-Phe-L-Arg-L-Lys-epsilon-N-2,4-dinitrophenylamide (pH 6.0, 25°C, mutant H110A) [Almeida 2001]; 0.014 mM for o-aminobenzoyl-L-Phe-L-Arg-L-Lys-epsilon-N-2,4-dinitrophenylamide (pH 6.0, 25°C, mutant H111A in presence of heparin) [Almeida 2001]; 0.016 mM for o-aminobenzoyl-L-Phe-L-Arg-L-Lys-epsilon-N-2,4-dinitrophenylamide (pH 6.0, 25°C, mutant H111A) [Almeida 2001]; 0.043 mM for o-aminobenzoyl-L-Phe-L-Arg-L-Lys-epsilon-N-2,4-dinitrophenylamide (pH 6.0, 25°C, wild-type enzyme in presence of heparin) [Almeida 2001]; 0.047 mM for o-aminobenzoyl-L-Phe-L-Arg-L-Lys-epsilon-N-2,4-dinitrophenylamide (pH 6.0, 25°C, mutant H110A in presence of heparin) [Almeida 2001]; 0.0029 mM for epsilon-aminocaproic acid-L-Leu-L-(O-benzyl)threonine-4-methylcoumarin-7-amide (pH 6.0) [Del Nery 2000]
KM in Homo sapiens: 0.0029 mM for epsilon-aminocaproic acid-L-Leu-L-(O-benzyl)serine-4-methylcoumarin-7-amide (pH 6.0) [Del Nery 2000]; 0.008 mM for o-aminobenzoic acid-L-Lys-L-Leu-Gly-L-Phe-L-Ser-L-Lys-L-Gln-2,4-dinitrophenyl-ethylenediamine (pH 6.0) [Del Nery 2000]; 0.01 mM for epsilon-aminocaproic acid-L-Leu-L-(S-benzyl)cysteine-4-methylcoumarin-7-amide (pH 6.0) [Del Nery 2000]; 0.015 mM for o-aminobenzoic acid-L-Lys-L-Leu-L-(O-benzyl)threonine-L-Phe-L-Ser-L-Lys-L-Gln-2,4-dinitrophenyl-ethylenediamine (pH 6.0) [Del Nery 2000]; 0.017 mM for o-aminobenzoic acid-L-Lys-L-Leu-L-(O-benzyl)serine-L-Phe-L-Ser-L-Lys-L-Gln-2,4-dinitrophenyl-ethylenediamine (pH 6.0) [Del Nery 2000]; 0.019 mM for o-aminobenzoic acid-L-Lys-L-Leu-L-(S-benzyl)cysteine-L-Phe-L-Ser-L-Lys-L-Gln-2,4-dinitrophenyl-ethylenediamine (pH 6.0) [Del Nery 2000]; 0.024 mM for o-aminobenzoic acid-L-Lys-L-Leu-L-Arg-L-Phe-L-Ser-L-Lys-L-Gln-2,4-dinitrophenyl-ethylenediamine (pH 6.0) [Del Nery 2000]; 0.033 mM for o-aminobenzoic acid-L-Lys-L-Leu-L-Phe-L-Phe-L-Ser-L-Lys-L-Gln-2,4-dinitrophenyl-ethylenediamine (pH 6.0) [Del Nery 2000]; 0.034 mM for epsilon-aminocaproic acid-L-Leu-L-Phe-4-methylcoumarin-7-amide (pH 6.0) [Del Nery 2000]; 0.047 mM for epsilon-aminocaproic acid-L-Leu-L-(O-methyl)-tyrosine-4-methylcoumarin-7-amide (pH 6.0) [Del Nery 2000]; 0.055 mM for epsilon-aminocaproic acid-L-R-4-methylcoumarin-7-amide (pH 6.0) [Del Nery 2000]; 0.089 mM for epsilon-aminocaproic acid-L-Leu-Gly-4-methylcoumarin-7-amide (pH 6.0) [Del Nery 2000]; 0.131 mM for benzyloxycarbonyl-F-R-4-methylcoumarin-7-amide (pH 6.0) [Del Nery 2000]; 0.247 mM for acetyl-F-R-4-methylcoumarin-7-amide (pH 6.0) [Del Nery 2000]; 0.0059 mM for Abz-GIVRAK(Dnp)-OH (200 mM NaCl, 2.5 mM DTT, pH 4.5, 37°C) [Cotrin 2004]; 0.075 mM for Nalpha-benzoyl-Phe-Arg-7-amido-4-methylcoumarin (pH 6.0, 37°C, recombinant enzyme) [Caglic 2009]; 0.212 mM for Nalpha-benzoyl-Arg-Arg-7-amido-4-methylcoumarin (pH 6.0, 37°C, recombinant enzyme) [Caglic 2009]; 0.055 mM for carbobenzoxy-Phe-Arg-7-amido-4-methylcoumarin (pH 6.5, recombinant enzyme) [Redzynia 2008]; 0.047 mM for N-benzyloxycarbonyl-Phe-Arg-4-methyl-7-amidocoumarin (pH 6.0, 22°C) [Beckham 2009]; 0.1 mM for N-benzyloxycarbonyl-Arg-Arg-4-methyl-7-amidocoumarin (pH 6.0, 22°C) [Beckham 2009]; 0.88 mM for Tos-Gly-Pro-Arg-4-methyl-7-amidocoumarin (pH 6.0, 22°C) [Beckham 2009]; 1.16 mM for Boc-Asp-Pro-Arg-4-methyl-7-amidocoumarin (pH 6.0, 22°C) [Beckham 2009]; 1.67 mM for Boc-Val-Leu-Lys-4-methyl-7-amidocoumarin (pH 6.0, 22°C) [Beckham 2009]
KM in Homo sapiens: 1.2 mM for Cbz-L-Arg-L-Arg-7-amido-4-trifluoromethylcoumarin (in 100 mM Na2HPO4, 1.25 mM EDTA., pH 6.8, at 25°C) [Wisastra 2011]; 0.00201 mM for N,N'-diBoc-dityrosine-Lys-(isoniazid)2 (pH 6.2, 25°C) [Kim 2013]; 0.00288 mM for N,N'-diBoc-dityrosine-Gly-(isoniazid)2 (pH 6.2, 25°C) [Kim 2013]
kcat in Homo sapiens: 158 s-1 for benzyloxycarbonyl-Arg-Arg-4-methylcoumaryl-7-amide [Baricos 1988]; 364 s-1 for benzyloxycarbonyl-Phe-Arg-4-methylcoumaryl-7-amide [Baricos 1988]; 0.004 s-1 for Arg-4-methylcoumaryl-7-amide [Simon 1986]; 0.125 s-1 for benzyloxycarbonyl-Ala-Arg-Arg-4-methoxy-beta-naphthylamide [Simon 1986]; 0.139 s-1 for benzyloxycarbonyl-Arg-Arg-4-methoxy-beta-naphthylamide [Simon 1986]; 0.149 s-1 for benzyloxycarbonyl-Arg-Arg-4-methylcoumaryl-7-amide [Simon 1986]; 0.325 s-1 for benzyloxycarbonyl-Val-Lys-Lys-Arg-4-methoxy-beta-naphthylamide [Simon 1986]; 0.445 s-1 for benzyloxycarbonyl-Phe-Arg-4-methylcoumaryl-7-amide [Simon 1986]; 43 s-1 for benzyloxycarbonyl-Arg-Arg-4-methylcoumaryl-7-amide [Steed 1998]; 43 s-1 for Abz-GIVRAK(Dnp)-OH (200 mM NaCl, 2.5 mM DTT, pH 4.5, 37°C) [Cotrin 2004]; 67 s-1 for Nalpha-benzoyl-Arg-Arg-7-amido-4-methylcoumarin (pH 6.0, 37°C, recombinant enzyme) [Caglic 2009]; 115 s-1 for Nalpha-benzoyl-Phe-Arg-7-amido-4-methylcoumarin (pH 6.0, 37°C, recombinant enzyme) [Caglic 2009]; 0.28 s-1 for Boc-Asp-Pro-Arg-4-methyl-7-amidocoumarin (pH 6.0, 22°C) [Beckham 2009]; 1.09 s-1 for N-benzyloxycarbonyl-Arg-Arg-4-methyl-7-amidocoumarin (pH 6.0, 22°C) [Beckham 2009]; 1.71 s-1 for N-benzyloxycarbonyl-Phe-Arg-4-methyl-7-amidocoumarin (pH 6.0, 22°C) [Beckham 2009]; 2.26 s-1 for Tos-Gly-Pro-Arg-4-methyl-7-amidocoumarin (pH 6.0, 22°C) [Beckham 2009]; 3.38 s-1 for Boc-Val-Leu-Lys-4-methyl-7-amidocoumarin (pH 6.0, 22°C) [Beckham 2009]; 0.011 s-1 for N,N'-diBoc-dityrosine-Gly-(isoniazid)2 (pH 6.2, 25°C) [Kim 2013]; 0.036 s-1 for N,N'-diBoc-dityrosine-Lys-(isoniazid)2 (pH 6.2, 25°C) [Kim 2013]
kcat/KM in Homo sapiens: 0.244 mM-1 s-1 for Boc-Asp-Pro-Arg-4-methyl-7-amidocoumarin (pH 6.0, 22°C) [Beckham 2009]; 2.2 mM-1 s-1 for Boc-Val-Leu-Lys-4-methyl-7-amidocoumarin (pH 6.0, 22°C) [Beckham 2009]; 2.56 mM-1 s-1 for Tos-Gly-Pro-Arg-4-methyl-7-amidocoumarin (pH 6.0, 22°C) [Beckham 2009]; 10.54 mM-1 s-1 for N-benzyloxycarbonyl-Arg-Arg-4-methyl-7-amidocoumarin (pH 6.0, 22°C) [Beckham 2009]; 36.59 mM-1 s-1 for N-benzyloxycarbonyl-Phe-Arg-4-methyl-7-amidocoumarin (pH 6.0, 22°C) [Beckham 2009]; 1.8 mM-1 s-1 for N,N'-diBoc-dityrosine-Lys-(isoniazid)2 (pH 6.2, 25°C) [Kim 2013]; 3.87 mM-1 s-1 for N,N'-diBoc-dityrosine-Gly-(isoniazid)2 (pH 6.2, 25°C) [Kim 2013]; for Abz-Ala-Phe-Arg-Ser-Ala-X-Gln-EDDnp (kcat/Km for Abz-Ala-Phe-Arg-Ser-Ala-X-Gln-EDDnp: Asn > Tyr, His, Leu, Trp > Ser, Phe, Pro Lys > Asp, Ala) [Schmitz 2019]; for Abz-Ala-Phe-Arg-Ser-X-Arg-Ser-Ala-Gln-EDDnp (kcat/Km for Abz-Ala-Phe-Arg-Ser-X-Arg-Ser-Ala-Gln-EDDnp: Asn > Trp, Tyr, Ala > Ser, Phe > His, Lys > Asp, Leu, Pro) [Schmitz 2019]; for Abz-Ala-X-Arg-Ser-Ala-Ala-Gln-EDDnp (kcat/Km for Abz-Ala-X-Arg-Ser-Ala-Ala-Gln-EDDnp: Phe, Leu > Arg > Ala > Pro) [Schmitz 2019]; for Abz-Ala-X-Ala-Phe-Arg-Ser-Ala-Gln-EDDnp (kcat/Km for Abz-Ala_X-Ala-Phe-Arg-Ser-Ala-Gln-EDDnp: Leu, Tyr > Phe, Ala, Ser, Pro > His, Lys > Asn, Asp) [Schmitz 2019]; for Abz-X-Ala-Phe-Arg-Ser-Ala-Gln-EDDnp (kcat/Km for Abz-X-Ala-Phe-Arg-Ser-Ala-Gln-EDDnp: Leu, Phe, Trp > Ser, Asn, Asp, Ala > Tyr, His, Lys) [Schmitz 2019]; for Dnp-Gly-Phe-Arg-Trp-X-OH (kcat/Km for Dnp-Gly-Phe-Arg-Trp-X-OH: Phe > Tyr, Ile > Leu > Cval > Arg > Lys, Pro > Gln, Ser > Asp, Glu, Ala) [Schmitz 2019]; for Dnp-Gly-Phe-Arg-X-Trp-OH (kcat/Km for Dnp-Gly-Phe-Arg-X-Trp-OH: Phe > Ser > Leu > Ala > Ile > Tyr, Val > Gln > Lys > Gly > His, Asp > Arg > Glu) [Schmitz 2019]; for Dnp-Gly-Phe-X-Phe-Trp-OH (kcat/Km for Dnp-Gly-Phe-X-Phe-Trp-OH: Arg > Lys > Phe > Leu > Val > His, Gln > Ser > Gly Ala > Glu > Tyr > Ile, Asp) [Schmitz 2019]; for Dnp-Gly-X-Arg-Phe-Trp-OH (kcat/Km for Dnp-Gly-X-Arg-Phe-Trp-OH: Phe > Tyr > Lys > Val > Ala > Ile > Ser, Pro > His > Leu > Arg > Asp, Glu) [Schmitz 2019]
Specific activity in Homo sapiens: 0.693 µmol/min/mg (benzyloxycarbonyl-Arg-Arg-beta-naphthylamide as substrate) [Buttle 1988]; 0.0003 µmol/min/mg (secreted protein in cell culture, in the presence of 0.01 mM E-64) [Premzl 2006]; 0.00042 µmol/min/mg (secreted protein in cell culture, in the presence of 0.01 mM CA-074) [Premzl 2006]; 0.00042 µmol/min/mg (secreted protein in cell culture, in the presence of 0.01 mM CA-074 Me) [Premzl 2006]; 0.00225 µmol/min/mg (in the presence of 0.01 mM CA-074 Me in cell lysates) [Premzl 2006]; 0.1027 µmol/min/mg (in the presence of 0.01 mM E-64 in cell lysates) [Premzl 2006]; 0.1468 µmol/min/mg (in the presence of 0.01 mM CA-074 in cell lysates) [Premzl 2006]; enzyme activity in gingival crevicular fluid of left and right sides, overview [Rhee 2009]; 7216 µmol/min/mg (cathepsin B in epithelial cells) [Elkaim 2008]; 7500 µmol/min/mg (cathepsin B in epithelial cells infected with and induced by Porphyromonas gingivalis srain 381 lipopolysaccharides) [Elkaim 2008]; total cathepsin B activity and content calculated per gram of DNA are higher in Wharton's jelly than in the umbilical cord vessels [Gogiel 2012]; activity of cathepsin B significantly increases with age [Wyczalkowska-Tomasik 2012]
Function in Homo sapiens: malfunction (cathepsin B overexpression in glioblastoma is correlated with a short survival of the patient) [Colin 2009]; physiological function (proteases play a major role in the invasion process with correlations between glioma grading, survival and protease expression. Cathepsin B is involved in extracellular matrix degradation in glioblastomas, and in invasion and angiogenesis, overview) [Colin 2009]; based on the use of proteinase inhibitors, cell death changes from being principally caspase-dependent to being principally cathepsin B-dependent, overview [Li 2009a]; physiological function (TiO2-induced interleukin-1beta production depends on active cathepsin B and reactive oxygen species production) [Morishige 2010]; malfunction (Microglia induce apoptosis of glioma cells via the release of NO and cathepsin B protease. Cathepsin B causes a decrease in cell survival. Cathepsin B plays a critical role in cytotoxicity in the central nervous system) [Hwang 2009b]; malfunction (arsenite treatment of human glioblastoma cells induces autophagosome formation and permeabilization of mitochondria, followed by caspase 3/7-mediated apoptosis. Arsenite toxicity involves a complex interplay between autophagy and apoptosis in human glioblastoma cells and is associated with inhibition of CatB, mechanism, overview) [Pucer 2010]; physiological function (CatB is involved in but is not essential for antigen processing) [Song 2010]; malfunction (glioblastoma and endothelial cells cross-talk, mediated by SDF-1, enhances tumour invasion and endothelial proliferation by increasing expression of cathepsins B, S, and MMP-9. Enhanced invasiveness correlates with increased expression of MMP-9 in both U87 and HMEC-1 cells, increased expression of cysteine cathepsins B and S and down-regulation of endogenous cell adhesion molecule NCAM in U-87 cells. U-87 tumour cells significantly enhance the proliferation of co-cultured endothelial cells by a mechanism involving cathepsin B, but not cathepsin S, overview. Regulation of invasion of U-87 cells involves cathepsin B, overview) [Kenig 2010]; malfunction (inhibition of cathepsin B impairs lysosomal proteolysis. FYAD, an irreversible inhibitor of cathepsin B, induces apoptosis of neuroblastoma cells but not of other tumor cells. Inhibition of cathepsin D does not rescue cells from FYAD-induced death) [Colella 2010]; malfunction (specific blocking cathepsin B expression suppresses apoptosis but does not affect autophagy, which suggests that cathepsin B is a molecular link between autophagy and apoptosis. Cathepsin B inhibition decreases the SPARC-induced release of cytochrome c) [Bhoopathi 2010]
Function in Homo sapiens: physiological function (cathepsin B is a molecular link between autophagy and apoptosis. Cathepsin B mediates SPARC-induced apoptosis in primitive neuroectodermal tumor, PNET, cells, overview. SPARC is secreted protein, acidic and rich in cysteine, a matrix-associated glycoprotein. Cathepsin B inhibition decreases the SPARC-induced release of cytochorome c indicating that the release is due to cathepsin B activity) [Bhoopathi 2010]; malfunction (cathepsin B is a major lysosomal protease, its overactivation is involved in muscular dystrophy, bone resorption, pulmonary emphysem, and tumor metastasis) [Tomoo 2010]; malfunction (cathepsin B is involved in several cancers) [Spencer 2009a]; malfunction (extracellular release of the lysosomal proteases, cathepsins, and their inhibitors is associated with the development and progression of several types of cancer) [Kolwijck 2010a]; physiological function (the endopeptidase activity of cathepsin B is associated with the degradation of the extracellular matrix proteins, which is a process required for tumor cell invasion and metastasis, the activity can be inhibited by the 2A2 monoclonal antibody) [Mirkovic 2009]; physiological function (autocatalytic activation of procathepsin B can proceed at neutral pH when bound to heparin and other negatively charged surfaces, which may account for an extracellular physiological role of cathepsins) [Pungercar 2009]; physiological function (cathepsins B and D drive hepatic stellate cell proliferation and promote their fibrogenic potential) [Moles 2009]; increased CatB expression in malignant ovarian tumors might be balanced by a corresponding increase in inhibitor CysC, overview [Kolwijck 2010b]; physiological function (in case of inflammation of the urethra and cervix after Neisseria gonorrhoeae infection, cathepsin B is an apical controlling step in the downstream activities of NLRP3 including interleukin-1beta production, pyronecrosis, and HMGB1 release. NLRP3 mediates cell death in B-lymphocytes and THP-1 cells) [Duncan 2009]; malfunction (cathepsin B confers protection against cell death in clonogenic assays of CD34+ primary cells from chronic myelogenous leukemia patients) [Puissant 2010]; cathepsin B release after imatinib-mediated lysosomal membrane permeabilization triggers tyrosine kinase BCR-ABL cleavage and elimination of chronic myelogenous leukemia cells, overview [Puissant 2010]; malfunction (lysosomal destabilization contributes for cell death through controlled release of lysosomal enzymes, the prominent among them being cathepsin B. p53-dependent lysosomal destabilization and cathepsin B activation contribute for increased sensitivity of p21-deficient cells to embelin with enhanced caspase 9 and caspase 3 activation, overview) [Joy 2010]
Function in Homo sapiens: malfunction (the activity of CatB, but not of CatL or CatS, is relevant to glioblastoma invasion, role of cathepsin B in glioma invasion by in vitro 3D spheroids migration modelling of in vivo glioma growth and invasion, overview) [Gole 2009]; malfunction (both caspase 3 activation and PARP cleavage are significantly reduced in cells lacking cathepsin B. Mitochondrial membrane permeabilization as well as the release of cytochrome C and AIF from mitochondria into cytosol induced by doxorubicin are significantly diminished in cathepsin B suppressed cells. Cell viability following doxorubicin is significantly elevated in cells with cathepsin B silencing) [Bien 2010]; physiological function (cathepsin B plays a role in doxorubicin-induced cell death) [Bien 2010]; malfunction (inhibition of cathepsin B has no inhibitory effect on Notch processing) [Asai 2011]; physiological function (cathepsin B plays a role in the metabolism of amyloid precursor protein. Cathepsin B is a major CTF- and AICD-degrading enzyme with no effect on alpha- and beta-secretase activities) [Asai 2011]; malfunction (reduced cathepsin B expression using RNA interference mimicks pharmacological inhibition of the enzyme and confirms the contribution of cathepsin B to apoptotic events induced by Dengue virus in HepG2 cells) [Morchang 2013]; physiological function (cathepsin B activates both caspase-9 and caspase-3) [Morchang 2013]; malfunction (Cathepsin B silencing by RNAi in human colorectal cancer (CRC) cells inhibits their growth in soft agar, as well as their invasion capacity, tumoral expansion, and metastatic spread in immunodeficient mice) [Bian 2015]; malfunction (higher levels of the cell cycle inhibitor p27Kip1 are observed in cathepsin B-deficient tumors as well as an increase in cyclin B1) [Bian 2015]; physiological function (extracellular cathepsin B is involved in cell invasion whereas intracellular cathepsin B controls tumoral properties of colorectal cancer cells) [Bian 2015]; physiological function (the enzyme is involved in intracellular proteolysis within lysosomes. Increased activity and expression are strongly associated with many pathological processes, including cancers) [Sosic 2018]; physiological function (the main functions are the turnover of cellular proteins, the regulation of angiogenesis, invasion, tumor proliferation and immune resistance, neurogenesis, cellular differentiation and tumor response to hypoxia. Cathepsin B plays a protective role by degrading excessive amounts of misfolded protein inside the cell. In humans, the levels of cathepsin B correlates with hippocampal-dependent memory functions and can be increased by physical exercise. The decrease in the rate of neurogenesis in Alzheimer's disease can be secondary to the accumulation of the critical Alzheimer's disease proteins, which can be induced by inhibition of cathepsin B and the consequent the lysosomal dysfunction. The expression of cathepsin B is elevated in many, but not all, cancers) [Mijanovic 2019]
Function in Homo sapiens: physiological function (the enzyme is upregulated and mediates extracellular matrix degradation in colon adenocarcinoma HT29 cells overexpressing Snail (a key regulator of the extracellular matrix degradation). It is hypothesized that cathepsin B controls extracellular matrix proteolysis related to mesenchymal migration in colon cancer cells at early stages of the epithelial-to-mesenchymal transition) [Kryczka 2019]; physiological function (involved in tumour progression) [Ramalho 2015]
Expression in Homo sapiens: down-regulated (slibinin downregulates cathepsin B in glioblastoma contributing to reduction of invasiveness, overview) [Momeny 2010]; up-regulated (SPARC, i.e. secreted protein, acidic and rich in cysteine, a matrix-associated glycoprotein, expression induces autophagy, which results in the elevation of cathepsin B and subsequent mitochondria-mediated apoptosis) [Bhoopathi 2010]; up-regulated (expression of cathepsins B, L and S gradually increases in the progression from benign astrocytoma to the malignant glioblastoma) [Gole 2009]; up-regulated (highest expression in Wharton's jelly and the lowest in the umbilical cord arteries) [Gogiel 2012]; up-regulated (upregulation of cathepsin B activity and caspase-4 activation in peripheral blood mononuclear cells of patients with Systemic Inflammatory Response Syndrome or sepsis) [Chen 2018]; up-regulated (the enzyme is upregulated in colon adenocarcinoma HT29 cells overexpressing Snail (a key regulator of the extracellular matrix degradation)) [Kryczka 2019]

References:
[Buttle 1988] Buttle, D.J.; Bonner, B.C.; Burnett, D.; Barrett, A.J. A catalytically active high-Mr form of human cathepsin B from sputum (1988), Biochem. J., 254, 693-699.
[Baricos 1988] Baricos, W.H.; Zhou, Y.; Mason, R.W.; Barrett, A.J. Human kidney cathepsins B and L. Characterization and potential role in degradation of glomerular basement membrane (1988), Biochem. J., 252, 301-304.
[Simon 1986] Simon, J.; Duffy, M.J. Characterization of a cathepsin B-like enzyme from breast cancer (1986), Biochem. Soc. Trans., 14, 460.
[Steed 1998] Steed, P.M.; Lasala, D.; Liebman, J.; Wigg, A.; Clark, K.; Knap, A.K. Characterization of recombinant human cathepsin B expressed at high levels in baculovirus (1998), Protein Sci., 7, 2033-2037.
[Cezari 2002] Cezari, M.H.; Puzer, L.; Juliano, M.A.; Carmona, A.K.; Juliano, L. Cathepsin B carboxydipeptidase specificity analysis using internally quenched fluorescent peptides (2002), Biochem. J., 368, 365-369.
[Melo 2001] Melo, R.L.; Barbosa Pozzo, R.C.; Alves, L.C.; Perissutti, E.; Caliendo, G.; Santagada, V.; Juliano, L.; Juliano, M.A. Synthesis and hydrolysis by cathepsin B of fluorogenic substrates with the general structure benzoyl-X-ARG-MCA containing non-natural basic amino acids at position X (2001), Biochim. Biophys. Acta, 1547, 82-94.
[Cathers 2002] Cathers, B.E.; Barrett, C.; Palmer, J.T.; Rydzewski, R.M. pH Dependence of inhibitors targeting the occluding loop of cathepsin B (2002), Bioorg. Chem., 30, 264-275.
[Almeida 2001] Almeida, P.C.; Nantes, I.L.; Chagas, J.R.; Rizzi, C.C.; Faljoni-Alario, A.; Carmona, E.; Juliano, L.; Nader, H.B.; Tersariol, I.L. Cathepsin B activity regulation. Heparin-like glycosaminogylcans protect human cathepsin B from alkaline pH-induced inactivation (2001), J. Biol. Chem., 276, 944-951.
[Del Nery 2000] Del Nery, E.; Alves, L.C.; Melo, R.L.; Cesari, M.H.; Juliano, L.; Juliano, M.A. Specificity of cathepsin B to fluorescent substrates containing benzyl side-chain-substituted amino acids at P1 subsite (2000), J. Protein Chem., 19, 33-38.
[Cotrin 2004] Cotrin, S.S.; Puzer, L.; de Souza Judice, W.A.; Juliano, L.; Carmona, A.K.; Juliano, M.A. Positional-scanning combinatorial libraries of fluorescence resonance energy transfer peptides to define substrate specificity of carboxydipeptidases: assays with human cathepsin B (2004), Anal. Biochem., 335, 244-252.
[Premzl 2006] Premzl, A.; Turk, V.; Kos, J. Intracellular proteolytic activity of cathepsin B is associated with capillary-like tube formation by endothelial cells in vitro (2006), J. Cell. Biochem., 97, 1230-1240.
[Rhee 2009] Rhee, S.H.; Kang, J.; Nahm, D.S. Cystatins and cathepsin B during orthodontic tooth movement (2009), Am. J. Orthod. Dentofacial. Orthop., 135, 99-105.
[Caglic 2009] Caglic, D.; Kosec, G.; Bojic, L.; Reinheckel, T.; Turk, V.; Turk, B. Murine and human cathepsin B exhibit similar properties: possible implications for drug discovery (2009), Biol. Chem., 390, 175-179.
[Redzynia 2008] Redzynia, I.; Ljunggren, A.; Abrahamson, M.; Mort, J.S.; Krupa, J.C.; Jaskolski, M.; Bujacz, G. Displacement of the occluding loop by the parasite protein, chagasin, results in efficient inhibition of human cathepsin B (2008), J. Biol. Chem., 283, 22815-22825.
[Elkaim 2008] Elkaim, R.; Werner, S.; Kocgozlu, L.; Tenenbaum, H. P. gingivalis regulates the expression of cathepsin B and cystatin C (2008), J. Dent. Res., 87, 932-936.
[Colin 2009] Colin, C.; Voutsinos-Porche, B.; Nanni, I.; Fina, F.; Metellus, P.; Intagliata, D.; Baeza, N.; Bouvier, C.; Delfino, C.; Loundou, A.; Chinot, O.; Lah, T.; Kos, J.; Martin, P.M.; Ouafik, L.; Figarella-Branger, D. High expression of cathepsin B and plasminogen activator inhibitor type-1 are strong predictors of survival in glioblastomas (2009), Acta Neuropathol., 118, 745-754.
[Li 2009a] Li, J.H.; DAlessio, A.; Pober, J.S. Lipopolysaccharide can trigger a cathepsin B-dependent programmed death response in human endothelial cells (2009), Am. J. Pathol., 175, 1124-1135.
[Momeny 2010] Momeny, M.; Malehmir, M.; Zakidizaji, M.; Ghasemi, R.; Ghadimi, H.; Shokrgozar, M.A.; Emami, A.H.; Nafissi, S.; Ghavamzadeh, A.; Ghaffari, S.H. Silibinin inhibits invasive properties of human glioblastoma U87MG cells through suppression of cathepsin B and nuclear factor kappa B-mediated induction of matrix metalloproteinase 9 (2010), Anticancer Drugs, 21, 252-260.
[Morishige 2010] Morishige, T.; Yoshioka, Y.; Tanabe, A.; Yao, X.; Tsunoda, S.; Tsutsumi, Y.; Mukai, Y.; Okada, N.; Nakagawa, S. Titanium dioxide induces different levels of IL-1beta production dependent on its particle characteristics through caspase-1 activation mediated by reactive oxygen species and cathepsin B (2010), Biochem. Biophys. Res. Commun., 392, 160-165.
[Hwang 2009b] Hwang, S.Y.; Yoo, B.C.; Jung, J.W.; Oh, E.S.; Hwang, J.S.; Shin, J.A.; Kim, S.Y.; Cha, S.H.; Han, I.O. Induction of glioma apoptosis by microglia-secreted molecules: The role of nitric oxide and cathepsin B (2009), Biochim. Biophys. Acta, 1793, 1656-1668.
[Pucer 2010] Pucer, A.; Castino, R.; Mirkovi?, B.; Falnoga, I.; Slejkovec, Z.; Isidoro, C.; Lah, T.T. Differential role of cathepsins B and L in autophagy-associated cell death induced by arsenic trioxide in U87 human glioblastoma cells (2010), Biol. Chem., 391, 519-531.
[Song 2010] Song, G.; Bailey, D.W.; Dunlap, K.A.; Burghardt, R.C.; Spencer, T.E.; Bazer, F.W.; Johnson, G.A. Cathepsin B, cathepsin L, and cystatin C in the porcine uterus and placenta: potential roles in endometrial/placental remodeling and in fluid-phase transport of proteins secreted by uterine epithelia across placental areolae (2010), Biol. Reprod., 82, 854-864.
[Kenig 2010] Kenig, S.; Alonso, M.B.; Mueller, M.M.; Lah, T.T. Glioblastoma and endothelial cells cross-talk, mediated by SDF-1, enhances tumour invasion and endothelial proliferation by increasing expression of cathepsins B, S, and MMP-9 (2010), Cancer Lett., 289, 53-61.
[Colella 2010] Colella, R.; Lu, G.; Glazewski, L.; Korant, B.; Matlapudi, A.; England, M.R.; Craft, C.; Frantz, C.N.; Mason, R.W. Induction of cell death in neuroblastoma by inhibition of cathepsins B and L (2010), Cancer Lett., 294, 195-203.
[Bhoopathi 2010] Bhoopathi, P.; Chetty, C.; Gujrati, M.; Dinh, D.H.; Rao, J.S.; Lakka, S. Cathepsin B facilitates autophagy-mediated apoptosis in SPARC overexpressed primitive neuroectodermal tumor cells (2010), Cell Death Differ., 17, 1529-1539.
[Tomoo 2010] Tomoo, K. Development of cathepsin inhibitors and structure-based design of cathepsin B-specific inhibitor (2010), Curr. Top. Med. Chem., 10, 696-707.
[Spencer 2009a] Spencer, J.; Casini, A.; Zava, O.; Rathnam, R.P.; Velhanda, S.K.; Pfeffer, M.; Callear, S.K.; Hursthouse, M.B.; Dyson, P.J. Excellent correlation between cathepsin B inhibition and cytotoxicity for a series of palladacycles (2009), Dalton Trans., 2009, 10731-10735.
[Kolwijck 2010a] Kolwijck, E.; Kos, J.; Obermajer, N.; Span, P.N.; Thomas, C.M.; Massuger, L.F.; Sweep, F.C. The balance between extracellular cathepsins and cystatin C is of importance for ovarian cancer (2010), Eur. J. Clin. Invest., 40, 591-599.
[Mirkovic 2009] Mirkovic, B.; Premzl, A.; Hodnik, V.; Doljak, B.; Jevnikar, Z.; Anderluh, G.; Kos, J. Regulation of cathepsin B activity by 2A2 monoclonal antibody (2009), FEBS J., 276, 4739-4751.
[Pungercar 2009] Pungercar, J.R.; Caglic, D.; Sajid, M.; Dolinar, M.; Vasiljeva, O.; Pozgan, U.; Turk, D.; Bogyo, M.; Turk, V.; Turk, B. Autocatalytic processing of procathepsin B is triggered by proenzyme activity (2009), FEBS J., 276, 660-668.
[Moles 2009] Moles, A.; Tarrats, N.; Fernandez-Checa, J.C.; Mari, M. Cathepsins B and D drive hepatic stellate cell proliferation and promote their fibrogenic potential (2009), Hepatology, 49, 1297-1307.
[Beckham 2009] Beckham, S.A.; Piedrafita, D.; Phillips, C.I.; Samarawickrema, N.; Law, R.H.; Smooker, P.M.; Quinsey, N.S.; Irving, J.A.; Greenwood, D.; Verhelst, S.H.; Bogyo, M.; Turk, B.; Coetzer, T.H.; Wijeyewickrema, L.C.; Spithill, T.W.; Pike, R.N. A major cathepsin B protease from the liver fluke Fasciola hepatica has atypical active site features and a potential role in the digestive tract of newly excysted juvenile parasites (2009), Int. J. Biochem. Cell Biol., 41, 1601-1612.
[Kolwijck 2010b] Kolwijck, E.; Massuger, L.F.; Thomas, C.M.; Span, P.N.; Krasovec, M.; Kos, J.; Sweep, F.C. Cathepsins B, L and cystatin C in cyst fluid of ovarian tumors (2010), J. Cancer Res. Clin. Oncol., 136, 771-778.
[Duncan 2009] Duncan, J.A.; Gao, X.; Huang, M.T.; OConnor, B.P.; Thomas, C.E.; Willingham, S.B.; Bergstralh, D.T.; Jarvis, G.A.; Sparling, P.F.; Ting, J.P. Neisseria gonorrhoeae activates the proteinase cathepsin B to mediate the signaling activities of the NLRP3 and ASC-containing inflammasome (2009), J. Immunol., 182, 6460-6469.
[Puissant 2010] Puissant, A.; Colosetti, P.; Robert, G.; Cassuto, J.P.; Raynaud, S.; Auberger, P. Cathepsin B release after imatinib-mediated lysosomal membrane permeabilization triggers BCR-ABL cleavage and elimination of chronic myelogenous leukemia cells (2010), Leukemia, 24, 115-124.
[Joy 2010] Joy, B.; Sivadasan, R.; Abraham T, E.; John, M.; Sobhan, P.K.; Seervi, M.; Santhoshkumar, T.R. Lysosomal destabilization and cathepsin B contributes for cytochrome c release and caspase activation in embelin-induced apoptosis (2010), Mol. Carcinog., 49, 324-336.
[Gole 2009] Gole, B.; Duran Alonso, M.B.; Dolenc, V.; Lah, T. Post-translational regulation of cathepsin B, but not of other cysteine cathepsins, contributes to increased glioblastoma cell invasiveness in vitro (2009), Pathol. Oncol. Res., 15, 711-723.
[Bien 2010] Bien, S.; Rimmbach, C.; Neumann, H.; Niessen, J.; Reimer, E.; Ritter, C.A.; Rosskopf, D.; Cinatl, J.; Michaelis, M.; Schroeder, H.W.; Kroemer, H.K. Doxorubicin-induced cell death requires cathepsin B in HeLa cells (2010), Biochem. Pharmacol., 80, 1466-1477.
[Asai 2011] Asai, M.; Yagishita, S.; Iwata, N.; Saido, T.C.; Ishiura, S.; Maruyama, K. An alternative metabolic pathway of amyloid precursor protein C-terminal fragments via cathepsin B in a human neuroglioma model (2011), FASEB J., 25, 3720-3730.
[Wisastra 2011] Wisastra, R.; Ghizzoni, M.; Maarsingh, H.; Minnaard, A.J.; Haisma, H.J.; Dekker, F.J. Isothiazolones; thiol-reactive inhibitors of cysteine protease cathepsin B and histone acetyltransferase PCAF (2011), Org. Biomol. Chem., 9, 1817-1822.
[Gogiel 2012] Gogiel, T.; Galewska, Z.; Romanowicz, L. Differential distribution of cathepsin B in human umbilical cord tissues (2012), Acta Biochim. Pol., 59, 679-684.
[Kim 2013] Kim, C.J.; Lee, D.I.; Zhang, D.; Lee, C.H.; Ahn, I.S. New strategy for selective and sensitive assay of cathepsin B using a dityrosine-based material (2013), Anal. Biochem., 435, 166-173.
[Wyczalkowska-Tomasik 2012] Wyczalkowska-Tomasik, A.; Plczek, L. Cathepsin B and L activity in the serum during the human aging process: cathepsin B and L in aging (2012), Arch. Gerontol. Geriatr., 55, 735-738.
[Morchang 2013] Morchang, A.; Panaampon, J.; Suttitheptumrong, A.; Yasamut, U.; Noisakran, S.; Yenchitsomanus, P.T.; Limjindaporn, T. Role of cathepsin B in dengue virus-mediated apoptosis (2013), Biochem. Biophys. Res. Commun., 438, 20-25.
[Bian 2015] Bian, B.; Mongrain, S.; Cagnol, S.; Langlois, M.; Boulanger, J.; Bernatchez, G.; Carrier, J.; Boudreau, F.; Rivard, N. Cathepsin B promotes colorectal tumorigenesis, cell invasion, and metastasis (2015), Mol. Carcinog., 55, 671-687.
[Schmitz 2019] Schmitz, J.; Gilberg, E.; Loeser, R.; Bajorath, J.; Bartz, U.; Guetschow, M. Cathepsin B Active site mapping with peptidic substrates and inhibitors (2019), Bioorg. Med. Chem., 27, 1-15 .
[Sosic 2018] Sosic, I.; Mitrovic, A.; Curic, H.; Knez, D.; Brodnik Zugelj, H.; Stefane, B.; Kos, J.; Gobec, S. Cathepsin B inhibitors Further exploration of the nitroxoline core (2018), Bioorg. Med. Chem. Lett., 28, 1239-1247 .
[Mijanovic 2019] Mijanovic, O.; Brankovic, A.; Panin, A.N.; Savchuk, S.; Timashev, P.; Ulasov, I.; Lesniak, M.S. Cathepsin B A sellsword of cancer progression (2019), Cancer Lett., 449, 207-214 .
[Chen 2018] Chen, N.; Ou, Z.; Zhang, W.; Zhu, X.; Li, P.; Gong, J. Cathepsin B regulates non-canonical NLRP3 inflammasome pathway by modulating activation of caspase-11 in Kupffer cells (2018), Cell Prolif., 51, e12487 .
[Kryczka 2019] Kryczka, J.; Papiewska-Pajak, I.; Kowalska, M.A.; Boncela, J. Cathepsin B is upregulated and mediates ECM degradation in dolon adenocarcinoma HT29 cells overexpressing snail (2019), Cells, 8, 203 .
[Ramalho 2015] Ramalho, S.D.; de Sousa, L.R.; Burger, M.C.; Lima, M.I.; da Silva, M.F.; Fernandes, J.B.; Vieira, P.C. Evaluation of flavonols and derivatives as human cathepsin B inhibitor (2015), Nat. Prod. Res., 29, 2212-2214 .